MNXR153962: Uptake of 3-alpha-iso-pravastatin by hepatocytes

Reaction: 3-alpha-iso-pravastatin [side 1] + hydrogencarbonate [side 2] = 3-alpha-iso-pravastatin [side 2] + hydrogencarbonate [side 1]
Mass and charge balanced. Transport between compartments.

The same reaction in each source database:
- BiGG 3ISPVSthc (Uptake of 3-alpha-iso-pravastatin by hepatocytes): Bicarbonate [extracellular] + 3-alpha-iso-pravastatin [cytosol] = Bicarbonate [cytosol] + 3-alpha-iso-pravastatin [extracellular]
